A drug

Properties:
- Formula: C20H20N2O. C4H4O4
- Exact mass: 420.1685
- Mol weight: 420.46

Efficacy:
- Nootropic, Acetylcholinesterase inhibitor

Targets:
- ACHE

Pathways of the targets:
- Cholinergic synapse (hsa04725)

The drug described above: Suronacrine maleate (USAN)
KEGG drug D05981

Classification:
- Target-based classification of drugs > Enzymes > Hydrolases (EC3) > Carboxylic-ester hydrolases > ACHE

Comment:
- Acridine derivative

Cross-references:
- CAS: 113108-86-4
- PubChem: 47207639
- LigandBox: D05981
- J-GLOBAL: J388.066D
